MNXR192816: reaction in the MetaNetX namespace

Reaction: S-methyl-1-thio-D-xylulose 5-phosphate (MNXM114435) = methanethiol (MNXM652)
Not balanced or not checked.
Compounds:
- S-methyl-1-thio-D-xylulose 5-phosphate (MNXM114435; chebi:141466), C6H11O7PS, charge -2, SMILES CSCC(=O)[C@@H](O)[C@H](O)COP(=O)([O-])[O-]
- methanethiol (MNXM652; chebi:16007), CH4S, charge 0, SMILES [H]SC([H])([H])[H]

The same reaction in each source database:
- KEGG R12751: S-Methyl-1-thio-D-xylulose 5-phosphate <=> Methanethiol
